Drug group: Orciprenaline
KEGG drug group DG01044
Also called: Metaproterenol

## Class
  Cardiovascular agent
  DG01456  Adrenergic receptor agonist
  DG01455  beta-Adrenergic receptor agonist
  DG01452  beta2-Adrenergic receptor agonist

## Members
  D08300  Orciprenaline (INN)
  D00685  Metaproterenol sulfate (USP); Orciprenaline sulfate (JP19)
  D04954  Metaproterenol polistirex (USAN)

## Comment
  ATC code: R03AB03 R03CB03
